Candidate Homo sapiens genes, from OCR of the figure and alias matching: CASP12, CASP14, CASP1, CASP2, CASP3, CASP4, CASP5, CASP6, CASP7, CASP8, CASP9, CASP10, DNAJC3, EIF2AK2, TNF

Caption: Model of P58IPK suppression of apoptosis. PKR has been implicated as an essential component of the apoptotic pathway that is induced by dsRNA, and inhibition of PKR by overexpression of P58IPK results in resistance to dsRNA-induced apoptosis. Consistent with the inability of ΔTPR6 to inhibit PKR-dependent functions, ΔTPR6-expressing cells undergo apoptosis in response to dsRNA treatment. In contrast, both the P58IPK and ΔTPR6 cell lines were resistant to TNF-α-induced apoptosis. We propose that P58IPK (and ΔTPR6) can also act in a PKR-independent fashion to regulate the TNF-α pathway. This regulation most likely occurs at a point in the pathway that is upstream of PKR. Suppression of apoptosis may be a primary mechanism by which overexpression of P58IPK induces malignant transformation. See Discussion for additional details.
Paper: Inhibition of Double-Stranded RNA- and Tumor Necrosis Factor Alpha-Mediated Apoptosis by Tetratricopeptide Repeat  Protein and Cochaperone P58IPK. Norina M. Tang, et al. Mol Cell Biol. 1999 Jul;19(7):4757-4765. PMC84274, FIG. 8
Pathway figure: P58IPK suppression of apoptosis
